# Lapatinib
Organism: Homo sapiens

Receptors in cell-cell communication lists:
- EGFR (Epidermal growth factor receptor): listed by MetaLinksDB; metabolite binding; score 999; metabolite inhibition; metabolite activation
- ERBB2 (Receptor tyrosine-protein kinase erbB-2): listed by MetaLinksDB; metabolite binding; score 999; metabolite inhibition; metabolite activation
- ERBB3 (Receptor tyrosine-protein kinase erbB-3): listed by MetaLinksDB; metabolite inhibition; score 976
- ERBB4 (Receptor tyrosine-protein kinase erbB-4): listed by MetaLinksDB; metabolite binding; score 967; metabolite inhibition
- ESR1 (Estrogen receptor): listed by MetaLinksDB; metabolite inhibition; score 964
- PDGFRB (Platelet-derived growth factor receptor beta): listed by MetaLinksDB; metabolite binding; score 505